RPL7 (ribosomal protein L7)
Signalling relations curated in SPIKE. Organism: Homo sapiens.

- Member of: Ribosomal proteins (family); 60S ribosomal complex (complex)
- Interacts with: CANX [PMID 17258209]; ACTN2 (IP) [PMID 16713569]; HSP90AB1 (Y2H) [PMID 16263121, 17145710]; MAP3K1 (Y2H) [PMID 14743216, 17145710]; ACTB (Y2H) [PMID 17145710]; TBK1 (Y2H) [PMID 14743216, 17145710]; NFKB2 (Y2H) [PMID 14743216, 17145710]; PHC2 (IP) [PMID 16169070, 16713569]; NEDD8 [PMID 18274552]; MAP3K14 (Y2H) [PMID 14743216, 17145710]; GRB2 (Y2H) [PMID 17145710]; NFKBIB (Y2H) [PMID 17145710]; RELA (Y2H) [PMID 17145710]